Therapeutic Development by Targeting the cGAS-STING Pathway in Autoimmune Disease and Cancer
Therapeutic Development by Targeting the cGAS-STING Pathway in Autoimmune Disease and Cancer. Qiumei Li, et al. Front Pharmacol. 2021;12:779425. PMC8634458, F1

The cGAS-STING pathway. cGAS is activated by sensing cytoplasmic DNA. Activated cGAS catalyzes the formation of cGAMP. cGAMP activates STING protein, and activated STING recruits TBK1 and phosphorylates IRF3. Meanwhile, STING activated IKK kinase and phosphorylated IκB, leading to the release of NF-κB. Phosphorylated IRF3 formed dimer and translocated with NF-κB into the nucleus to synergistically induce the expression of IFN-I and various inflammatory factors. This pathway can be regulated by cGAS and STING modulators.

Text mining of the figure suggests these Homo sapiens genes: CGAS, TBK1, IRF3
Text mining of the figure suggests these Mus musculus genes: Cgas, Tbk1, Irf3
